ECM-affiliated Proteins
Organism: Homo sapiens
Source: Matrisome, subclass

Members (456):
1. A6NHA5, A6QRG9, A6QRH1, A8MVL9, ANXA1, ANXA10, ANXA11, ANXA13, ANXA2, ANXA3, ANXA4, ANXA5, ANXA6, ANXA7, ANXA8, ANXA9, B0QYC9, B1ANM0, B1AVQ7, B3KSI0, B3KU01, B4DHP1, B4DHQ7, B4DNW5, B4DT77, B4DWP7, B4E173, B4E1S6, B5ME80, B7Z3H9, B7Z931, B9A055, B9ZVT2, C1QA, C1QB, C1QC, C1QL1, C1QL2, C1QL3, C1QL4, C1QTNF1, C1QTNF2, C1QTNF3, C1QTNF4, C1QTNF5, C1QTNF6, C1QTNF7, C1QTNF8, C1QTNF9, C9IYS6
2. C9IZG1, C9J1V2, C9J4H5, C9J4M7, C9J4Y6, C9J9C4, C9JCE4, C9JCL2, C9JD25, C9JD54, C9JFP1, C9JJE7, C9JKR3, C9JPG5, C9JPR7, C9JTV9, C9JTX2, C9JV89, C9JWQ3, C9JWT5, C9JXB2, C9JYF6, C9JYS7, C9JYT6, C9K0A1, CD209, CLC, CLEC10A, CLEC11A, CLEC12A, CLEC12B, CLEC14A, CLEC17A, CLEC18A, CLEC18B, CLEC18C, CLEC19A, CLEC1A, CLEC1B, CLEC2A, CLEC2B, CLEC2D, CLEC2L, CLEC3A, CLEC3B, CLEC4A, CLEC4C, CLEC4D, CLEC4E, CLEC4F
3. CLEC4G, CLEC4M, CLEC5A, CLEC6A, CLEC7A, CLEC9A, COLEC10, COLEC11, COLEC12, CSPG4, CSPG5, D6R934, D6RA82, D6RAF4, D6RAG9, D6RAZ8, D6RBB6, D6RBE9, D6RBL5, D6RCA8, D6RCN3, D6RCR0, D6RFG5, D6RFJ9, D6RGJ1, D6RH25, D6RHW5, D6RHX1, E2PU09, E5RFF0, E5RG20, E5RGX4, E5RHU3, E5RHW5, E5RI05, E5RI64, E5RI92, E5RIN3, E5RIU8, E5RJB8, E5RJF5, E5RJR0, E5RK63, E5RK69, E7EMC6, E7ENC5, E7ENS9, E7EPM4, E7EQG8, E7EQT2
4. E7ERK0, E7ESK6, E7ESV9, E7ETT5, E7EUL9, E7EW47, E7EWN1, E9PBI9, E9PDV9, E9PDY6, E9PFB4, E9PFD9, E9PHH3, E9PHK0, E9PHT9, E9PJ77, E9PJC5, E9PN19, E9PNC2, E9PNV6, E9PPL1, E9PPM4, E9PPZ5, E9PRN3, ELFN1, ELFN2, EMCN, F2Z2Y0, F5GYX3, F5H038, F5H044, F5H0P0, F5H3A2, F5H4H7, F5H550, F5H5U4, F5H5X7, F5H631, F6V2D4, F8VUW4, F8VV13, F8W095, F8W1K6, F8W1T8, F8W692, F8WAT5, F8WB29, F8WC87, F8WCL0, F8WCP8
5. F8WCQ5, F8WCT4, F8WCX9, F8WCZ5, F8WD61, F8WE85, F8WEH3, F8WEI7, F8WEP9, F8WF17, F8WF99, F8WFA1, FCN1, FCN2, FCN3, FREM1, FREM2, FREM3, G3V3R6, G3V407, GPC1, GPC2, GPC3, GPC4, GPC5, GPC6, GREM1, GRIFIN, H0Y2Y1, H0Y3U6, H0Y5U2, H0Y6E1, H0Y6J7, H0Y7V6, H0Y7X5, H0Y8V9, H0Y9D1, H0YA64, H0YAA7, H0YAB2, H0YAM9, H0YB20, H0YBN3, H0YC77, H0YDA7, H0YDX8, H0YEZ6, H0YFH6, H0YGB2, H0YGG6
6. H0YGH9, H0YH49, H0YKL9, H0YKN4, H0YKS4, H0YKV7, H0YKV8, H0YKX9, H0YKZ7, H0YL33, H0YL82, H0YLE2, H0YLN3, H0YLV6, H0YLY2, H0YM50, H0YM68, H0YM97, H0YMA6, H0YMD0, H0YMD6, H0YMD9, H0YMM1, H0YMP7, H0YMR1, H0YMT9, H0YMU9, H0YMV0, H0YMW4, H0YMZ3, H0YN28, H0YN42, H0YN49, H0YNA0, H0YNB8, H0YNC4, H0YNM2, H0YNP5, H3BN74, H3BNR9, H3BQW0, H3BQX8, H3BSC9, H3BSF2, H3BTK1, H3BUD1, H7BXD8, H7BXN1, H7BXN7, H7BYT7
7. H7BZ24, H7BZE9, H7BZI3, H7BZL4, H7BZV5, H7C024, H7C0P4, H7C102, H7C1K4, H7C3L0, H7C410, H7C4A2, H7C5M7, HPX, I3NI09, ITLN1, ITLN2, J3KNC9, J3KPK0, J3KR22, J3KRF0, J3KS04, J3KS82, J3KSA0, J3KSV0, J3KSY2, J3KT17, J3QKK6, J3QKS2, J3QR40, J3QR96, J3QRN8, J3QRR7, J3QS92, J3QSC5, J3QSH0, K7EPS0, LGALS1, LGALS12, LGALS13, LGALS14, LGALS16, LGALS2, LGALS3, LGALS4, LGALS7B, LGALS8, LGALS9, LGALS9B, LGALS9C
8. LGALSL, LMAN1, LMAN1L, M0QZ93, M0QZG5, M0QZZ9, M0R015, M0R081, M0R0P0, M0R108, M0R163, M0R1B2, M0R277, M0R281, M0R2S7, M0R2Y5, M0R349, MBL2, MUC1, MUC12, MUC13, MUC15, MUC16, MUC17, MUC19, MUC2, MUC20, MUC21, MUC22, MUC3A, MUC4, MUC5AC, MUC5B, MUC6, MUC7, MUCL1, OPRPN, OVGP1, PARM1, PLXDC1, PLXDC2, PLXNA1, PLXNA2, PLXNA3, PLXNA4, PLXNB1, PLXNB2, PLXNB3, PLXNC1, PLXND1
9. Q14DL9, Q5T0G7, Q5T0M2, Q5T2P7, Q5T3N0, Q5T3N1, Q5T3P9, Q5TCI4, Q5TCI6, Q5TCJ5, Q5TCJ7, Q68D78, Q6P452, R4GMN3, REG1A, REG1B, REG3A, REG3G, REG4, SDC1, SDC2, SDC3, SDC4, SEMA3A, SEMA3B, SEMA3C, SEMA3D, SEMA3E, SEMA3F, SEMA3G, SEMA4A, SEMA4B, SEMA4C, SEMA4D, SEMA4F, SEMA4G, SEMA5A, SEMA5B, SEMA6A, SEMA6B, SEMA6C, SEMA6D, SEMA7A, SFTA2, SFTA3, SFTPA1, SFTPA2, SFTPB, SFTPC, SFTPD
10. U3KQ88, U3KQT2, U3KQU5, X6RB12, X6REF7, X6RLJ0